Organism: Mus musculus

Ligands in cell-cell communication lists:
- Tgfb1 (Transforming growth factor beta-1 proprotein): listed by LIANA mouse consensus

Receptor: Lpp
Protein name: Lipoma-preferred partner homolog